Reaction: Pentaglycine + 2-Aminobenzoyl-LPETGG-diaminopropionic acid(dinitrophenyl)-NH2 <-> GG-diaminopropionic acid(dinitrophenyl)-NH2 + 2-Aminobenzoyl-LPETGGGGG (SABIO-RK)

Staphylococcus aureus: sortase A (EC 3.4.22.70), srtA (Q9S446). Source: Mutagenesis studies of substrate recognition and catalysis in the sortase A transpeptidase from Staphylococcus aureus (PMID 18375951).
  2-Aminobenzoyl-LPETGG-diaminopropionic acid(dinitrophenyl)-NH2 + Pentaglycine => 2-Aminobenzoyl-LPETGGGGG + GG-diaminopropionic acid(dinitrophenyl)-NH2; rate law Michaelis-Menten; recombinant; pH 7.5, 37 °C; concentration(unknown compound) 1e-06 M, kcat 1.1 ± 0.06 s^-1, kcat/Km(2-Aminobenzoyl-LPETGG-diaminopropionic acid(dinitrophenyl)-NH2) 125 ± 18 M^-1 s^-1, concentration(2-Aminobenzoyl-LPETGG-diaminopropionic acid(dinitrophenyl)-NH2) 6.1e-05 to 0.01315 M, Km(2-Aminobenzoyl-LPETGG-diaminopropionic acid(dinitrophenyl)-NH2) 0.00876 ± 0.00078 M
  Pentaglycine + 2-Aminobenzoyl-LPETGG-diaminopropionic acid(dinitrophenyl)-NH2 => GG-diaminopropionic acid(dinitrophenyl)-NH2 + 2-Aminobenzoyl-LPETGGGGG
  2-Aminobenzoyl-LPETGG-diaminopropionic acid(dinitrophenyl)-NH2 + Pentaglycine => 2-Aminobenzoyl-LPETGGGGG + GG-diaminopropionic acid(dinitrophenyl)-NH2
  Pentaglycine + 2-Aminobenzoyl-LPETGG-diaminopropionic acid(dinitrophenyl)-NH2 => 2-Aminobenzoyl-LPETGGGGG + GG-diaminopropionic acid(dinitrophenyl)-NH2
  2-Aminobenzoyl-LPETGG-diaminopropionic acid(dinitrophenyl)-NH2 + Pentaglycine => GG-diaminopropionic acid(dinitrophenyl)-NH2 + 2-Aminobenzoyl-LPETGGGGG
  2-Aminobenzoyl-LPETGG-diaminopropionic acid(dinitrophenyl)-NH2 + Pentaglycine => GG-diaminopropionic acid(dinitrophenyl)-NH2 + 2-Aminobenzoyl-LPETGGGGG; rate law Michaelis-Menten; pH 7.5, 37 °C; concentration(2-Aminobenzoyl-LPETGG-diaminopropionic acid(dinitrophenyl)-NH2) 6.1e-05 to 0.01315 M, kcat 0.67 ± 0.05 s^-1, concentration(unknown compound) 1e-06 M, Km(2-Aminobenzoyl-LPETGG-diaminopropionic acid(dinitrophenyl)-NH2) 0.0112 ± 0.0014 M, kcat/Km(2-Aminobenzoyl-LPETGG-diaminopropionic acid(dinitrophenyl)-NH2) 59.7 ± 11 M^-1 s^-1